# NanR regulon

Organism: Salmonella typhimurium LT2
Source: RegPrecise 3
Regulator type: Transcription factor
Regulation mode: repressor (activator)
Size: 5 genes in 1 operons
Method: comparative genomics reconstruction; positions are relative to the first gene's start codon

Regulated operons:
- nanA-nanT-nanE-nanK-yhcH. Site: CTGGTATAACAGGTATAAAGGTA at -58 (score 8.2). Genes: nanA (STM3339): N-acetylneuraminate lyase (EC 4.1.3.3); nanT (STM3338): Sialic acid transporter (permease) NanT; nanE (STM3337): N-acetylmannosamine-6-phosphate 2-epimerase (EC 5.1.3.9); nanK (STM3336): N-acetylmannosamine kinase (EC 2.7.1.60); yhcH (STM3335): Uncharacterized protein yhcH.

Biological process: Sialic acid utilization
Effector: N-acetylneuraminic acid
Regulator family: GntR/Others
Regulator locus tag: STM3340
Regulog: NanR - Enterobacteriales
